A biochemical reaction

Equation:
Raucaffricine + H2O <=> Vomilenine + D-Glucose

Compounds:
  H2O (C00001, H2O)
  D-Glucose (C00031, C6H12O6)
  Vomilenine (C01761, C21H22N2O3)
  Raucaffricine (C02074, C27H32N2O8)

Substrate-product pairs:
  D-Glucose / Raucaffricine (RC00049)
  Vomilenine / Raucaffricine (RC00049)

Pathways:
  Indole alkaloid biosynthesis (map00901)
  Biosynthesis of secondary metabolites (map01110)

This reaction is raucaffricine beta-D-glucohydrolase.
KEGG reaction R03703

Enzymes:
  raucaffricine beta-glucosidase (EC 3.2.1.125)

Orthologs:
  raucaffricine beta-D-glucosidase / vomilenine glucosyltransferase (RG, K12695)

Cross-references:
  RHEA: 14560
